MapMan schematic representation of isoprenoid metabolic pathways in leaves of healthy (H) and flavescence dorée-infected (FD) vines cv
Flavescence Dorée-Derived Leaf Yellowing in Grapevine (Vitis vinifera L.) Is Associated to a General Repression of Isoprenoid Biosynthetic Pathways. António Teixeira, et al. Front Plant Sci. 2020;11:896. PMC7311760, F5

MapMan schematic representation of isoprenoid metabolic pathways in leaves of healthy (H) and flavescence dorée-infected (FD) vines cv. ‘Loureiro’. Simplified representation of metabolite biosynthesis steps and expression of key genes of the following pathways: MVA pathway in the cytosol or the methylerythritol 4-phosphate (MEP) pathway in plastids responsible for the synthesis of isoprenoid precursors isopentenyl diphosphate (IPP) and dimethylallyl diphosphate (DMAPP) and the expression of terpenoids backbone biosynthetic pathway genes VvIPPI, VvSPS3, VvGGR and VvGGPS; carotenoids biosynthetic pathway metabolites and the expression of VvPSY, VvPSD1, VvCrtISO, VvLBCY2, VvLECY1, VvBCH1, VvVDE, VvZEP1 and VvNCED1 genes; ubiquinone and other terpenoid-quinone biosynthetic pathway metabolites and the expression of VvHGGT, VvVTE1, VvVTE3 and VvVTE4 genes; porphyrin and chlorophyll biosynthetic pathway and the expression of VvCHLG, VvCAO and VvNYC genes. Metabolites content (circles) and transcript expression (squares) variation between healthy (H) and infected (FD) grapevines are represented by a colored scale: red—up regulated, blue—down regulated in both developmental stages (green and mature) from left to right, respectively. Grey squares represent a gene with no detected expression in that developmental stage or condition. Dashed arrows indicate multiple metabolic steps. Significant differences between FD-infected and respective controls are shown in and .

Possible Homo sapiens genes, matched automatically to the figure's text: GGPS1
